Metabolic pathway linking methane oxidation to selenate reduction by bacterial consortia
Methane-dependent selenate reduction by a bacterial consortium. Ling-Dong Shi, et al. ISME J. 2021 Dec;15(12):3683-3692. PMC8630058, F5

The color of the symbols indicates the number of expressed unique peptides identified with proteomics. Empty symbols indicate genes missing in the corresponding MAGs. Pmo particulate methane monooxygenase, Medh PQQ-dependent methanol dehydrogenase, Fae formaldehyde-activating enzyme, Fdh NAD-dependent formate dehydrogenase, Gly serine hydroxymethyltransferase, AGXT serine-glyoxylate aminotransferase, Hpr hydroxypyruvate reductase, Gck glycerate kinase, ENO enolase, Pyk pyruvate kinase, Ppc phosphoenolpyruvate carboxylase, Madh malate dehydrogenase, Mtk malate-CoA ligase, Mcl malyl-CoA lyase, Fum fumarate hydratase, Sdh succinate dehydrogenase, CS citrate synthase, Ace pyruvate dehydrogenase, Pta phosphate acetyltransferase, Ack acetate kinase, Lld L-lactate dehydrogenase, Suc succinyl-CoA synthetase, Mut methylmalonyl-CoA mutase, Mce methylmalonyl-CoA epimerase, Mmd methylmalonyl-CoA decarboxylase, Pct propionyl-CoA transferase, Aca acetyl-CoA C-acetyltransferase, Hbd 3-hydroxybutyryl-CoA dehydrogenase, Ech enoyl-CoA hydratase, Ccr crotonyl-CoA reductase, Bct butyryl-CoA transferase, Nap periplasmic nitrate reductase, Nir copper-containing nitrite reductase, Pcs propionyl-CoA synthetase, Acs acetyl-CoA synthetase, Ldh lactate dehydrogenase.

Text mining of the figure suggests these Homo sapiens genes: MMD, AGXT, HBD, CS, GCK, ACE, SEA
